# 3,4-dihydroxyphenylacetaldehyde:NAD+ oxidoreductase
KEGG reaction R03300

[Equation]
3,4-Dihydroxyphenylacetaldehyde + NAD+ + H2O <=> 3,4-Dihydroxyphenylacetate + NADH + H+

[Compounds]
* H2O (C00001, H2O)
* NAD+ (C00003, C21H28N7O14P2)
* NADH (C00004, C21H29N7O14P2)
* H+ (C00080, H)
* 3,4-Dihydroxyphenylacetate (C01161, C8H8O4)
* 3,4-Dihydroxyphenylacetaldehyde (C04043, C8H8O3)

[Substrate-product pairs]
* NAD+ / NADH (RC00001)
* 3,4-Dihydroxyphenylacetate / 3,4-Dihydroxyphenylacetaldehyde (RC00080)

[Pathways]
* Tyrosine metabolism (map00350)
* Metabolic pathways (map01100)

[Enzymes]
* aryl-aldehyde dehydrogenase (EC 1.2.1.29)
* phenylacetaldehyde dehydrogenase (EC 1.2.1.39)
* aldehyde dehydrogenase [NAD(P)+] (EC 1.2.1.5)

[Orthologs]
* aldehyde dehydrogenase (NAD(P)+) (ALDH3, K00129): human ALDH3A1, ALDH1A3, ALDH3B1, ALDH3B2
* phenylacetaldehyde dehydrogenase (feaB, tynC, K00146): E. coli feaB

[Comment]
* NADP+ (see R03302)

[Cross-references]
* RHEA: 69083
